MNXR96536: CDIPTr 18 0 20 4

Reaction: CMP + Phosphatidylinositol (homo sapiens, C18:0, C20:4) cytosol = myo-inositol + CDP diacylglycerol (homo sapiens, C18:0, C20:4) cytosol
Not balanced or not checked.
Compounds:
- CMP (MNXM1103302; chebi:60377), C9H12N3O8P, charge -2, SMILES NC1=NC(=O)N([C@@H]2O[C@H](COP(=O)([O-])[O-])[C@@H](O)[C@H]2O)C=C1
- Phosphatidylinositol (homo sapiens, C18:0, C20:4) cytosol (MNXM147597; biggM:pail_hs_18_0_20_4)
- myo-inositol (MNXM1105941; chebi:17268), C6H12O6, charge 0, SMILES O[C@H]1[C@H](O)[C@@H](O)[C@H](O)[C@@H](O)[C@H]1O
- CDP diacylglycerol (homo sapiens, C18:0, C20:4) cytosol (MNXM148131; biggM:cdpdag_hs_18_0_20_4)

The same reaction in each source database:
- BiGG CDIPTr_18_0_20_4 (CDIPTr 18 0 20 4): CMP C9H12N3O8P + H+ + Phosphatidylinositol (homo sapiens, C18:0, C20:4) cytosol = Myo-Inositol + CDP diacylglycerol (homo sapiens, C18:0, C20:4) cytosol
